MNXR206280: reaction in the MetaNetX namespace

Reaction: PC(16:1(9E)/0:0) [side 1] + H(+) [side 2] + ADP [side 2] + phosphate [side 2] = PC(16:1(9E)/0:0) [side 2] + ATP [side 2] + H2O [side 2]
Mass and charge balanced. Transport between compartments.
Compounds:
- PC(16:1(9E)/0:0) (MNXM1511681; hmdb:HMDB0256155), C24H48NO7P, charge 0, SMILES CCCCCCC=CCCCCCCCC(=O)OCC(O)COP(=O)([O-])OCC[N+](C)(C)C
- H(+) (MNXM1; mnx:PROTON), H, charge 1, SMILES [H+]
- ADP (MNXM40333; chebi:456216), C10H12N5O10P2, charge -3, SMILES NC1=NC=NC2=C1N=CN2[C@@H]1O[C@H](COP(=O)([O-])OP(=O)([O-])[O-])[C@@H](O)[C@H]1O
- phosphate (MNXM9; chebi:43474), HO4P, charge -2, SMILES [H]OP(=O)([O-])[O-]
- ATP (MNXM3; chebi:30616), C10H12N5O13P3, charge -4, SMILES NC1=NC=NC2=C1N=CN2[C@@H]1O[C@H](COP(=O)([O-])OP(=O)([O-])OP(=O)([O-])[O-])[C@@H](O)[C@H]1O
- H2O (WATER; mnx:WATER), H2O, charge 0, SMILES [H]O[H]

The same reaction in each source database:
- VMH PCHOLPALME-HSABCt: Water [cytosol] + ATP [cytosol] + 1-Palmitoleoylglycerophosphocholine (Delta 9) [cytosol] => h [cytosol] + ADP [cytosol] + hydrogenphosphate [cytosol] + 1-Palmitoleoylglycerophosphocholine (Delta 9) [extracellular]
